Polr2b (MGI:MGI:2388280)
GO-CAM causal activity model. Organism: Mus musculus.

Annotated activities:
- Polr2b has chromatin binding; occurs in liver [direct assay: PMID 22287103]
Other statements:
- Polr2b (located in nucleus) [curator inference: PMID 22287103]